MNXR196163: reaction in the MetaNetX namespace

Reaction: 2-aminobut-2-enoate + methanethiol = L-methionine
Mass and charge balanced.
Compounds:
- 2-aminobut-2-enoate (MNXM1368150; chebi:48306), C4H7NO2, charge 0, SMILES CC=C([NH3+])C(=O)[O-]
- methanethiol (MNXM652; chebi:16007), CH4S, charge 0, SMILES [H]SC([H])([H])[H]
- L-methionine (MNXM738804; chebi:57844), C5H11NO2S, charge 0, SMILES CSCC[C@H]([NH3+])C(=O)[O-]

The same reaction in each source database:
- Rhea 24746: L-methionine = 2-aminobut-2-enoate + methanethiol
